# methanesulfonate,FMNH2:oxygen oxidoreductase
KEGG reaction R10206

[Equation]
Methanesulfonic acid + Reduced FMN + Oxygen <=> FMN + Sulfite + H2O + Formaldehyde

[Compounds]
* H2O (C00001, H2O)
* Oxygen (C00007, O2)
* FMN (C00061, C17H21N4O9P)
* Formaldehyde (C00067, CH2O)
* Sulfite (C00094, H2SO3)
* Reduced FMN (C01847, C17H23N4O9P)
* Methanesulfonic acid (C11145, CH4SO3)

[Substrate-product pairs]
* FMN / Reduced FMN (RC00126)
* Formaldehyde / Methanesulfonic acid (RC02556)

[Pathways]
* Sulfur metabolism (map00920)
* Metabolic pathways (map01100)
* Microbial metabolism in diverse environments (map01120)

[Enzymes]
* methanesulfonate monooxygenase (FMNH2) (EC 1.14.14.34)
* alkanesulfonate monooxygenase (EC 1.14.14.5)

[Orthologs]
* FMN reductase (ssuE, msuE, K00299): E. coli ssuE
* alkanesulfonate monooxygenase (ssuD, msuD, K04091): E. coli ssuD

[Cross-references]
* RHEA: 29310
